GYY 4137
Mus musculus, Comparative Toxicogenomics Database, MeSH C529376

GYY 4137 results in increased expression of protein:
- Hmox1, Nfe2l2 (PMID 38768936)

GYY 4137 results in decreased expression of protein:
- Keap1 (PMID 38768936)

Interactions in context:
- GYY 4137 inhibits the reaction [[Vehicle Emissions results in increased abundance of Particulate Matter] which results in decreased activity of ATP5F1A protein] (PMID 38768936)
- GYY 4137 promotes the reaction [[Vehicle Emissions results in increased abundance of Particulate Matter] which results in increased expression of HMOX1 protein] (PMID 38768936)
- GYY 4137 promotes the reaction [[Vehicle Emissions results in increased abundance of Particulate Matter] which results in decreased expression of KEAP1 protein] (PMID 38768936)
- GYY 4137 promotes the reaction [[Vehicle Emissions results in increased abundance of Particulate Matter] which results in increased expression of NFE2L2 protein] (PMID 38768936)

Effects on cell and tissue processes:
- GYY 4137 inhibits the reaction [[[Vehicle Emissions results in increased abundance of Particulate Matter] which affects ATP metabolic process] which results in decreased abundance of Adenosine Triphosphate], in Testis, Epithelial Cells, Cell Line, Transformed (PMID 38768936)
- GYY 4137 inhibits the reaction [[Vehicle Emissions results in increased abundance of Particulate Matter] which results in decreased cellular metabolic process], in Testis, Epithelial Cells, Cell Line, Transformed (PMID 38768936)
- [GYY 4137 results in increased abundance of Hydrogen Sulfide] inhibits the reaction [Paraquat results in increased detection of oxidative stress], in Aorta (PMID 26422756)
- SIRT3 protein affects the reaction [[GYY 4137 results in increased abundance of Hydrogen Sulfide] inhibits the reaction [Paraquat results in increased detection of oxidative stress]], in Aorta (PMID 26422756)
- GYY 4137 affects the reaction [[[Dexamethasone co-treated with 1-Methyl-3-isobutylxanthine co-treated with INS1 protein] results in increased fat cell differentiation] which affects the expression of FABP4 mRNA], in 3T3-L1 Cells (PMID 31154084)
- GYY 4137 affects the reaction [[[Dexamethasone co-treated with 1-Methyl-3-isobutylxanthine co-treated with INS1 protein] results in increased fat cell differentiation] which affects the expression of FASN mRNA], in 3T3-L1 Cells (PMID 31154084)
- GYY 4137 affects the reaction [[[Dexamethasone co-treated with 1-Methyl-3-isobutylxanthine co-treated with INS1 protein] results in increased fat cell differentiation] which affects the expression of PPARG mRNA], in 3T3-L1 Cells (PMID 31154084)
- GYY 4137 affects the reaction [[[Dexamethasone co-treated with 1-Methyl-3-isobutylxanthine co-treated with INS1 protein] results in increased fat cell differentiation] which affects the expression of SLC2A4 mRNA], in 3T3-L1 Cells (PMID 31154084)
- GYY 4137 promotes the reaction [[[Dexamethasone co-treated with 1-Methyl-3-isobutylxanthine co-treated with INS1 protein] results in increased fat cell differentiation] which results in increased expression of ADIPOQ mRNA], in 3T3-L1 Cells (PMID 31154084)
- GYY 4137 inhibits the reaction [[[Vehicle Emissions results in increased abundance of Particulate Matter] which results in decreased protein sulfhydration] which results in decreased expression of ATP5F1A protein modified form], in Testis, Epithelial Cells, Cell Line, Transformed (PMID 38768936)
- GYY 4137 inhibits the reaction [[[Vehicle Emissions results in increased abundance of Particulate Matter] which results in increased reactive oxygen species metabolic process] which results in increased abundance of Reactive Oxygen Species], in Testis, Epithelial Cells, Cell Line, Transformed, Intracellular Space (PMID 38768936)
- GYY 4137 results in decreased reactive oxygen species metabolic process, in Testis, Epithelial Cells, Cell Line, Transformed, Intracellular Space (PMID 38768936)
- [GYY 4137 results in decreased reactive oxygen species metabolic process] which results in decreased abundance of Reactive Oxygen Species, in Testis, Epithelial Cells, Cell Line, Transformed, Intracellular Space (PMID 38768936)
- [GYY 4137 results in increased abundance of Hydrogen Sulfide] inhibits the reaction [Paraquat inhibits the reaction [Acetylcholine results in increased vasodilation]], in Aorta (PMID 26422756)
- [GYY 4137 results in increased abundance of Hydrogen Sulfide] inhibits the reaction [Paraquat inhibits the reaction [Acetylcholine results in increased vasodilation]], in Aorta, Mesenteric Arteries (PMID 26422756)
- SIRT3 protein affects the reaction [[GYY 4137 results in increased abundance of Hydrogen Sulfide] inhibits the reaction [Paraquat inhibits the reaction [Acetylcholine results in increased vasodilation]]], in Aorta (PMID 26422756)
- SIRT3 protein affects the reaction [[GYY 4137 results in increased abundance of Hydrogen Sulfide] inhibits the reaction [Paraquat inhibits the reaction [Acetylcholine results in increased vasodilation]]], in Aorta, Mesenteric Arteries (PMID 26422756)
- tempol affects the reaction [SIRT3 protein affects the reaction [[GYY 4137 results in increased abundance of Hydrogen Sulfide] inhibits the reaction [Paraquat inhibits the reaction [Acetylcholine results in increased vasodilation]]]], in Aorta (PMID 26422756)
- tempol promotes the reaction [[GYY 4137 results in increased abundance of Hydrogen Sulfide] inhibits the reaction [Paraquat inhibits the reaction [Acetylcholine results in increased vasodilation]]], in Aorta (PMID 26422756)
